Functional Insights into Protein Kinase A (PKA) Signaling from C. elegans
Functional Insights into Protein Kinase A (PKA) Signaling from C. elegans. Fereshteh Sadeghian, et al. Life (Basel). 2022 Nov;12(11):1878. PMC9692727, F5

Schematic representation of axon regeneration model through JNK MAPK pathway by Ca2+ and cAMP signaling pathways. Adapted with permission from [], 2022, Creative Commons. Created with BioRender.com (accessed on 23 October 2022).

Text mining of the figure suggests these Caenorhabditis elegans genes: acy-1, dlk-1, kin-1, ets-4, cebp-1, svh-2, svh-1
